Data on one enzyme class from the literature (BRENDA)
Reaction: UDP-N-acetyl-alpha-D-glucosamine = UDP-2-acetamido-2,6-dideoxy-beta-L-arabino-hex-4-ulose + H2O

Morrison, J.P.; Schoenhofen, I.C.; Tanner, M.E. Mechanistic studies on PseB of pseudaminic acid biosynthesis: a UDP-N-acetylglucosamine 5-inverting 4,6-dehydratase (2008), Bioorg. Chem., 36, 312-320.
Organisms: Campylobacter jejuni
Reaction and mechanism: UDP-N-acetyl-alpha-D-glucosamine = UDP-2-acetamido-2,6-dideoxy-beta-L-arabino-hex-4-ulose + H2O Asp126, Lys127, and Tyr135 are the active site residues
Natural substrates and products: UDP-GlcNAc; comment, then products: the enzyme is involved in the pseudaminic acid biosynthesis, it is responsible for the biosynthesis of 6-deoxyhexose UDP-2-acetamido-2,6-dideoxy-beta-L-arabino-hexos-4-ulose + H2O
Substrates and products: UDP-6-deoxy-6-fluoro-GlcNAc elimination of fluoride from the substrate by the wild-type PseB, no activity by mutant enzymes K127A, D126N, and Y135F; products: UDP-GlcNAc + HF; UDP-GlcNAc the enzyme is involved in the pseudaminic acid biosynthesis, it is responsible for the biosynthesis of 6-deoxyhexose; products: UDP-2-acetamido-2,6-dideoxy-beta-L-arabino-hexos-4-ulose + H2O; UDP-GlcNAc the C-5'' epimerization of UDP-4-keto-6-deoxy-L-IdoNAc to UDP-4-keto-6-deoxy-GlcNAc is PseB-catalyzed, and is about 50fold lower than the dehydratase activity; products: UDP-2-acetamido-2,6-dideoxy-beta-L-arabino-hexos-4-ulose + H2O
Cofactors: NAD(P)+ dependent on, tightly bound
Variants: D126N site-directed mutagenesis, the mutant shows about 100fold lower activity with UDP-GlcNAc and with UDP-6-deoxy-6-fluoro-GlcNAc for HF elimination compared to the wild-type enzyme. Upon addition of UDP-4-keto-6-deoxy-GlcNAc to D126N the tightly bound NADPH is immediately oxidized; K127A site-directed mutagenesis, the mutant shows about 100fold lower activity with UDP-GlcNAc and with UDP-6-deoxy-6-fluoro-GlcNAc for HF elimination compared to the wild-type enzyme. Upon addition of UDP-4-keto-6-deoxy-GlcNAc to K127A the tightly bound NADPH is immediately oxidized; Y135F site-directed mutagenesis, the mutant shows about 100fold lower activity with UDP-GlcNAc and with UDP-6-deoxy-6-fluoro-GlcNAc for HF elimination compared to the wild-type enzyme, slow oxidation of NADPH upon addition of UDP-4-keto-6-deoxy-GlcNAc to Y135F
Temperature optimum: 23 30 assay at
Cloning: gene pseB, expression of His-tagged wild-type and mutant enzymes in Escherichia coli strain BL21(DE3)
Purification: recombinant His-tagged wild-type and mutant enzymes from Escherichia coli strain BL21(DE3)
Application: drug development PseB is a potential target for the development of antibiotics
Organism: gene pseB
Specific activity (µmol/min/mg): additional information; 0.000037 wild-type enzyme activity with UDP-6-deoxy-6-fluoro-GlcNAc for elimination of fluoride; 0.23 wild-type enzyme activity with UDP-GlcNAc conversion to UDP-4-keto-6-deoxy-L-IdoNAc
pH Optimum: 7.4 assay at

McNally, D.J.; Schoenhofen, I.C.; Houliston, R.S.; Khieu, N.H.; Whitfield, D.M.; Logan, S.M.; Jarrell, H.C.; Brisson, J. CMP-pseudaminic acid is a natural potent inhibitor of PseB, the first enzyme of the pseudaminic acid pathway in Campylobacter jejuni and Helicobacter pylori (2008), ChemMedChem, 3, 55-59.
Organisms: Helicobacter pylori
Natural substrates and products: dependence of O-linked flagellin glycosylation on PseB, cross-talk between the Pse and alpha-D-QuiNAc4NAc, i.e. 2,4-diacetamido-2,4,6-trideoxy-a-d-Glc, pathways via PseB; UDP-N-acetylglucosamine -> UDP-2-acetamido-2,6-dideoxy-beta-L-arabino-hex-4-ulose + H2O (the enzyme is required for pseudaminic acid biosynthesis, which is required for O-linked flagellin glycosylation)
Substrates and products: PseB catalyzes an additional C5 epimerization forming UDP-2-acetamido-2,6-dideoxy-alpha-D-xylo-hexos-4-ulose; UDP-N-acetylglucosamine -> UDP-2-acetamido-2,6-dideoxy-beta-L-arabino-hex-4-ulose + H2O (NMR reaction analysis, substrate binding at the active site, mapping of dynamic interactions of the enzyme with its ligand, molecular docking, overview)
Inhibitors (-): CMP-pseudaminic acid (mapping of the dynamic interactions of the enzyme with the inhibitor, overview)
pH optimum: 7.3 (assay at)

Schoenhofen, I.C.; McNally, D.J.; Brisson, J.; Logan, S.M. Elucidation of the CMP-pseudaminic acid pathway in Helicobacter pylori: synthesis from UDP-N-acetylglucosamine by a single enzymatic reaction (2006), Glycobiology, 16, 8C-14C.
Organisms: Helicobacter pylori
Natural substrates and products: UDP-N-acetylglucosamine -> UDP-2-acetamido-2,6-dideoxy-beta-L-arabino-hex-4-ulose + H2O (production of a precursor of pseudaminic acid, i.e. 5,7-diacetamido-3,5,7,9-tetradeoxy-L-glycero-alpha-L-manno-nonulosonic acid, required for flagellin glycosylation in Helicobacter pylori, analysis of all reaction steps in the pathway and related enzymes, overview)
Substrates and products: UDP-N-acetylglucosamine -> UDP-2-acetamido-2,6-dideoxy-beta-L-arabino-hex-4-ulose + H2O
pH optimum: 7.3 (assay at)
Temperature optimum: 25 °C (assay at)

Rosey, E.L.; Kennedy, M.J.; Petrella, D.K.; Ulrich, R.G.; Yancey, R.J. Inactivation of Serpulina hyodysenteriae flaA1 and flaB1 periplasmic flagellar genes by electroporation-mediated allelic exchange (1995), J. Bacteriol., 177, 5959-5970.
Organisms: Brachyspira hyodysenteriae, Brachyspira hyodysenteriae B204
Localisation: flagellum [Brachyspira hyodysenteriae]; periplasm [Brachyspira hyodysenteriae]
Variants: disruption of flaA1 and flaB1 genes by replacement of internal fragments with chloramphenicol and/or kanamycin gene cassettes. Both mutations selectively abolish expression of the targeted gene without affecting synthesis of the other flagellar polypeptide. flaA1 and flaB1 mutant strains exhibit altered motility in vitro and are less efficient in movement through a liquid medium. Paradoxically, isogenic strains containing specifically disrupted flaA1 or flaB1 alleles are capable of assembling periplasmic flagella that are morphologically wild-type, phenotype, detailed overview [Brachyspira hyodysenteriae]
Cloning: gene flaA1, DNA and amino acid sequence determination and analysis [Brachyspira hyodysenteriae]

Merkx-Jacques, A.; Obhi, R.K.; Bethune, G.; Creuzenet, C. The Helicobacter pylori flaA1 and wbpB genes control lipopolysaccharide and flagellum synthesis and function (2004), J. Bacteriol., 186, 2253-2265.
Organisms: Helicobacter pylori, Helicobacter pylori NCTC 11637, Helicobacter pylori SS1
Natural substrates and products: the enzyme is involved in lipopolysaccharide biosynthesis, flagellum assembly, or protein glycosylation, and might play an important role in the pathogenesis of Helicobacter pylori. It is at the interface between several pathways that govern the expression of different virulence factors synthesizing sugar derivatives dedicated to the glycosylation of proteins which are involved in lipopolysaccharide and flagellum production with glycosylation regulating the activity of these proteins [Helicobacter pylori, Helicobacter pylori NCTC 11637]; the enzyme is involved in lipopolysaccharide biosynthesis, flagellum assembly, or protein glycosylation, and might play an important role in the pathogenesis of Helicobacter pylori. It is at the interface between several pathways that govern the expression of different virulence factors synthesizing sugar derivatives dedicated to the glycosylation of proteins which are involved in LPS and flagellum production with glycosylation regulating the activity of these proteins [Helicobacter pylori, Helicobacter pylori SS1]
Variants: construction of flaA1 knockout mutant by gene disruption in strain NCTC 11637, the nonmotile mutant exhibits altered lipopolysaccharides, with loss of most O-antigen and core modification, and increased sensitivity to sodium dodecyl sulfate compared to wild-type bacteria. The flaA1 mutant produces flagellins but no flagellum. Phynotype, detailed overview [Helicobacter pylori]
Cloning: gene flaA1, DNA and amino acid sequence determination, expression analysis [Helicobacter pylori]

Creuzenet, C.; Schur, M.J.; Li, J.; Wakarchuk, W.W.; Lam, J.S. FlaA1, a new bifunctional UDP-GlcNAc C6 Dehydratase/C4 reductase from Helicobacter pylori (2000), J. Biol. Chem., 275, 34873-34880.
Organisms: Helicobacter pylori
Natural substrates and products: UDP-N-acetylglucosamine -> UDP-2-acetamido-2,6-dideoxy-beta-L-arabino-hex-4-ulose + H2O
Substrates and products: FlaA1 is a bifunctional C6 dehydratase/C4 reductase specific for UDPGlcNAc. It converts UDP-GlcNAc into a UDP-4-keto-6-methyl-GlcNAc intermediate, which is stereospecifically reduced into UDP-QuiNAc
Cofactors: NAD+
Localisation: soluble
Subunits: dimer (2 * 37400, recombinant His-tagged enzyme, SDS-PAGE)
Molecular weight: 37400 Da (2 * 37400, recombinant His-tagged enzyme, SDS-PAGE); 75000 Da (about, recombinant His-tagged enzyme, gel filtration)
pH optimum: 7 (assay at)
Temperature optimum: 37 °C (assay at)
Temperature range: 15-65 °C
pI: 8.65 (sequence calculation)
Cloning: gene flaA1, expression of the N-terminally His-tagged enzyme in Escherichia coli strain BL21(DE3), complementation of a Pseudomonas aeruginosa WbpM knockout by expression of His-tagged FlaA1
Purification: recombinant His-tagged FlaA1 9.9fold from Escherichia coli strain BL21(DE3) to homogeneity by nickel chelation and cation exchange chromatography

Creuzenet, C.; Urbanic, R.V.; Lam, J.S. Structure-function studies of two novel UDP-GlcNAc C6 dehydratases/C4 reductases. Variation from the SYK dogma (2002), J. Biol. Chem., 277, 26769-26778.
Organisms: Helicobacter pylori
Natural substrates and products: UDP-N-acetylglucosamine -> UDP-2-acetamido-2,6-dideoxy-beta-L-arabino-hex-4-ulose + H2O
Substrates and products: no activity with UDP-Glc, UDP-Gal, or UDP-GalNAc or with substrates of other known C6 dehydratases, i.e. GDP-mannose or dTDP-glucose, structure-function analysis, overview; UDP-N-acetylglucosamine -> UDP-2-acetamido-2,6-dideoxy-beta-L-arabino-hex-4-ulose + H2O (the enzyme catalyzes the stereospecific conversion of UDP-GlcNAc to Qui2NAc, i.e. 2-acetamido-2,6-dideoxy-D-glucose or N-acetylquinovosamine, via the formation of a 4-keto, 6-deoxy intermediate)
KM: 0.151 mM for UDP-N-acetylglucosamine (pH 7.0, 37°C, mutant V266E); 0.159 mM for UDP-N-acetylglucosamine (pH 7.0, 37°C, wild-type enzyme); 0.251 mM for UDP-N-acetylglucosamine (pH 10.0, 37°C, mutant Y141M); 0.494 mM for UDP-N-acetylglucosamine (pH 7.0, 37°C, mutant H86A); 0.565 mM for UDP-N-acetylglucosamine (pH 7.0, 37°C, mutant Y141M)
kcat: 0.028 s-1 for UDP-N-acetylglucosamine (pH 7.0, 37°C, mutant Y141M); 0.065 s-1 for UDP-N-acetylglucosamine (pH 10.0, 37°C, mutant Y141M); 0.077 s-1 for UDP-N-acetylglucosamine (pH 7.0, 37°C, mutant H86A); 0.095 s-1 for UDP-N-acetylglucosamine (pH 7.0, 37°C, wild-type enzyme); 0.16 s-1 for UDP-N-acetylglucosamine (pH 7.0, 37°C, mutant V266E)
Localisation: soluble
Variants: C103M (site-directed mutagenesis, the mutant is inactive, dimerization is prevented but the secondary structure is not significantly affected); C118M (site-directed mutagenesis, not recombinantly expressable mutant); D149K/K150A (site-directed mutagenesis, the mutant is inactive); D149K/K150D (site-directed mutagenesis, the mutant is inactive); D70A (site-directed mutagenesis, the mutant is inactive); D70N (site-directed mutagenesis, not recombinantly expressable mutant); G20A (site-directed mutagenesis, the mutant is inactive); H86A (site-directed mutagenesis, insoluble protein, the mutant shows reduced activity compared to the wild-type enzyme); H86F (site-directed mutagenesis, insoluble protein, the mutant is inactive); V266E (site-directed mutagenesis, the mutant shows increased activity compared to the wild-type enzyme); Y141F (site-directed mutagenesis, the mutant is inactive); Y141M (site-directed mutagenesis of a FlaA1 catalytic triad mutant, the mutant shows slightly reduced activity compared to the wild-type enzyme)
Subunits: FlaA1 is a short soluble protein that exhibits a typical SYK catalytic triad, structure-function analysis, overview

Ishiyama, N.; Creuzenet, C.; Miller, W.L.; Demendi, M.; Anderson, E.M.; Harauz, G.; Lam, J.S.; Berghuis, A.M. Structural studies of FlaA1 from Helicobacter pylori reveal the mechanism for inverting 4,6-dehydratase activity (2006), J. Biol. Chem., 281, 24489-24495.
Organisms: Helicobacter pylori
Reaction and mechanism: UDP-N-acetyl-alpha-D-glucosamine = UDP-2-acetamido-2,6-dideoxy-beta-L-arabino-hex-4-ulose + H2O (reaction mechanism, FlaA1 is a UDP-GlcNAc 4,6-dehydratase that additionally inverts the chirality at the C-5 position)
Natural substrates and products: UDP-N-acetylglucosamine -> UDP-2-acetamido-2,6-dideoxy-beta-L-arabino-hex-4-ulose + H2O (the enzyme catalyzes the first step in the biosynthetic pathway of a pseudaminic acid derivative, which is implicated in protein glycosylation)
Substrates and products: UDP-N-acetylglucosamine -> UDP-2-acetamido-2,6-dideoxy-beta-L-arabino-hex-4-ulose + H2O (NMR reaction analysis, a possible three-step reaction mechanism that involves Lys133 functioning as both a catalytic acid and base)
Cofactors: NADP+ (NADP+/NADPH is tightly bound to FlaA1)
Variants: K133E (site-directed mutagenesis, inactive mutant); K133M (site-directed mutagenesis, inactive mutant)
Subunits: hexamer (the enzyme possesses a hexameric doughnut-shaped quaternary structure, crystal stucture analysis)
pH optimum: 7.2 (assay at)
Temperature optimum: 25 °C (assay at)
Crystal structure: FlaA1-NADP+-UDP-GlcNAc and FlaA1-NADP+-UDPGlc ternary complexes, at room temperature by hanging-drop vapor diffusion in presence of NAD+, using as reservoir solution 10% v/v polyethylene glycol-200, 100 mM MES, pH 6.0, 5% v/w PEG 3000, and 4% acetone, and providing 10 mM excess of substrate, X-ray diffraction structure determination and analysis

Schoenhofen, I.C.; McNally, D.J.; Vinogradov, E.; Whitfield, D.; Young, N.M.; Dick, S.; Wakarchuk, W.W.; Brisson, J.R.; Logan, S.M. Functional characterization of dehydratase/aminotransferase pairs from Helicobacter and Campylobacter: enzymes distinguishing the pseudaminic acid and bacillosamine biosynthetic pathways (2006), J. Biol. Chem., 281, 723-732.
Organisms: Campylobacter jejuni, Campylobacter jejuni 11168, Helicobacter pylori
Natural substrates and products: 2 UDP-N-acetylglucosamine -> UDP-2-acetamido-2,6-dideoxy-beta-L-arabino-4-hexulose + UDP-2-acetamido-2,6-dideoxy-alpha-D-xylo-4-hexulose + 2 H2O (the Cj1293 enzyme exhibits C6 dehydratase as well as C5 epimerase activity resulting in the production of both UDP-2-acetamido-2,6-dideoxy-beta-L-arabino-4-hexulose and UDP-2-acetamido-2,6-dideoxy-alpha-D-xylo-4-hexulose. The enzyme is involved in biosynthesis of pseudaminic acid for glycomodification of the bacterial falgellins, overview) [Campylobacter jejuni, Campylobacter jejuni 11168]; 2 UDP-N-acetylglucosamine -> UDP-2-acetamido-2,6-dideoxy-beta-L-arabino-4-hexulose + UDP-2-acetamido-2,6-dideoxy-alpha-D-xylo-4-hexulose + 2 H2O (the HP0840 enzyme exhibits C6 dehydratase as well as C5 epimerase activity resulting in the production of both UDP-2-acetamido-2,6-dideoxy-beta-L-arabino-4-hexulose and UDP-2-acetamido-2,6-dideoxy-alpha-D-xylo-4-hexulose. The enzyme is involved in biosynthesis of pseudaminic acid for glycomodification of the bacterial falgellins, overview) [Helicobacter pylori]; the flagellar aminotransferases Cj1294 utilize only UDP-2-acetamido-2,6-dideoxy-beta-L-arabino-4-hexulose as substrate producing UDP-4-amino-4,6-dideoxy-beta-L-AltNAc, a precursor in the Pse biosynthetic pathway [Campylobacter jejuni, Campylobacter jejuni 11168]; the flagellar aminotransferases HP0366 utilize only UDP-2-acetamido-2,6-dideoxy-beta-L-arabino-4-hexulose as substrate producing UDP-4-amino-4,6-dideoxy-beta-L-AltNAc, a precursor in the Pse biosynthetic pathway [Helicobacter pylori]
Substrates and products: 2 UDP-N-acetylglucosamine -> UDP-2-acetamido-2,6-dideoxy-beta-L-arabino-4-hexulose + UDP-2-acetamido-2,6-dideoxy-alpha-D-xylo-4-hexulose + 2 H2O (the Cj1293 enzyme exhibits C6 dehydratase as well as C5 epimerase activity resulting in the production of both UDP-2-acetamido-2,6-dideoxy-beta-L-arabino-4-hexulose and UDP-2-acetamido-2,6-dideoxy-alpha-D-xylo-4-hexulose. The enzyme is involved in biosynthesis of pseudaminic acid for glycomodification of the bacterial falgellins, overview; product: NMR analysis of reaction products, overview) [Campylobacter jejuni, Campylobacter jejuni 11168]; 2 UDP-N-acetylglucosamine -> UDP-2-acetamido-2,6-dideoxy-beta-L-arabino-4-hexulose + UDP-2-acetamido-2,6-dideoxy-alpha-D-xylo-4-hexulose + 2 H2O (the HP0840 enzyme exhibits C6 dehydratase as well as C5 epimerase activity resulting in the production of both UDP-2-acetamido-2,6-dideoxy-beta-L-arabino-4-hexulose and UDP-2-acetamido-2,6-dideoxy-alpha-D-xylo-4-hexulose. The enzyme is involved in biosynthesis of pseudaminic acid for glycomodification of the bacterial falgellins, overview; product: NMR analysis of reaction products, overview) [Helicobacter pylori]
Cofactors: the dehydratase does not require the addition of exogenous cofactor NAD(P)+ [Helicobacter pylori, Campylobacter jejuni]
pH optimum: 7.2 (assay at) [Helicobacter pylori, Campylobacter jejuni]
Temperature optimum: 37 °C (assay at) [Helicobacter pylori, Campylobacter jejuni]

Creuzenet, C.; Lam, J.S. Topological and functional characterization of WbpM, an inner membrane UDP-GlcNAc C6 dehydratase essential for lipopolysaccharide biosynthesis in Pseudomonas aeruginosa (2001), Mol. Microbiol., 41, 1295-1310.
Organisms: Pseudomonas aeruginosa
Reaction and mechanism: UDP-N-acetyl-alpha-D-glucosamine = UDP-2-acetamido-2,6-dideoxy-beta-L-arabino-hex-4-ulose + H2O (reaction mechanism of WbpM)
Natural substrates and products: WbpM is essential for the biosynthesis of B-band lipopolysaccharide in many serotypes of Pseudomonas aeruginosa; UDP-N-acetylglucosamine -> UDP-2-acetamido-2,6-dideoxy-beta-L-arabino-hex-4-ulose + H2O (WbpM is specific for UDP-GlcNAc)
Substrates and products: no activity with UDP-Glc, UDP-GalNAc or UDP-Gal, and with substrates of other known C6 dehydratases such as GDP-mannose, dTDP-Glc and CDP-Glc. Structure-function analysis, although the membrane domains do not have any catalytic activity, they are important for the polymerization of high-molecular weight B-band lipopolysaccharide, overview; UDP-N-acetylglucosamine -> UDP-2-acetamido-2,6-dideoxy-beta-L-arabino-hex-4-ulose + H2O (WbpM is specific for UDP-GlcNAc. Although WbpM possesses an altered catalytic triad composed of SMK as opposed to SYK commonly found in other dehydratases, its catalysis is very efficient)
Cofactors: NAD+
KM: 2.77 mM for UDP-N-acetylglucosamine (pH 10.0, 30°C, recombinant soluble truncated WbpM mutant His-S262)
kcat: 2.8 s-1 for UDP-N-acetylglucosamine (pH 10.0, 30°C, recombinant soluble truncated WbpM mutant His-S262)
Localisation: inner membrane
Variants: construction of a soluble truncated form of WbpM, His-S262
Subunits: x * 63000, recombinant N-terminally His-tagged WbpM, SDS-PAGE, x * 64000, recombinant C-terminally His-tagged WbpM, SDS-PAGE, x * 60000, recombinant His-tagged truncated WbpM, SDS-PAGE; WbpM is anchored to the inner membrane via four N-terminal transmembrane domains, whereas the C-terminal catalytic domain resided in the cytoplasm, topological model of WbpM, overview
Molecular weight: 60000 Da (x * 63000, recombinant N-terminally His-tagged WbpM, SDS-PAGE, x * 64000, recombinant C-terminally His-tagged WbpM, SDS-PAGE, x * 60000, recombinant His-tagged truncated WbpM, SDS-PAGE); 63000 Da (x * 63000, recombinant N-terminally His-tagged WbpM, SDS-PAGE, x * 64000, recombinant C-terminally His-tagged WbpM, SDS-PAGE, x * 60000, recombinant His-tagged truncated WbpM, SDS-PAGE); 64000 Da (x * 63000, recombinant N-terminally His-tagged WbpM, SDS-PAGE, x * 64000, recombinant C-terminally His-tagged WbpM, SDS-PAGE, x * 60000, recombinant His-tagged truncated WbpM, SDS-PAGE)
pH optimum: 10
Temperature optimum: 25-30 °C
Cloning: overexpression of wild-type N-terminally His-tagged and C-terminally His-tagged WbpMs, and mutant truncated WbpM in membranes of Escherichia coli, reaction yields are lower with C-terminally His-tagged than with N-terminally His-tagged recombinant enzyme
Purification: recombinant N-terminally His-tagged and C-terminally His-tagged WbpMs from Escherichia coli by selective solubilization from the inner membrane by lauryl sarcosine and nickel chelation chromatography

Miyafusa, T.; Caaveiro, J.; Tanaka, Y.; Tsumoto, K. Dynamic elements govern the catalytic activity of CapE, a capsular polysaccharide-synthesizing enzyme from Staphylococcus aureus (2013), FEBS Lett., 587, 3824-3830.
Organisms: Staphylococcus aureus
Reaction and mechanism: UDP-N-acetyl-alpha-D-glucosamine = UDP-2-acetamido-2,6-dideoxy-beta-L-arabino-hex-4-ulose + H2O (catalytic mechanism of CapE, overview. Tyr164 does not act as the general base as it does in SDR enzymes displaying the SYK triad motif)
Natural substrates and products: UDP-N-acetyl-alpha-D-glucosamine -> UDP-2-acetamido-2,6-dideoxy-beta-L-arabino-hex-4-ulose + H2O
Substrates and products: UDP-N-acetyl-alpha-D-glucosamine -> UDP-2-acetamido-2,6-dideoxy-beta-L-arabino-hex-4-ulose + H2O (CapE is a 5-inverting 4,6-dehydratase enzyme, but in the absence of downstream enzymes, CapE catalyzes an additional reaction (5-back-epimerization) affording a by-product UDP-xylo-sugar under thermodynamic control. The by-product structural analysis reveals a network of coordinated motions away from the active site governing the enzymatic activity of CapE. A second dynamic element (the latch) regulates the enzymatic chemoselectivity, second molecule of UDP-sugar is found at another binding pocket remote from the active site. The secondary binding site stabilizes the conformation of the latch and may play a role in the enzymatic regulation of CapE as observed in other enzymes. The by-product is anchored to the protein by non-covalent interactions through its UDP moiety)
Cofactors: the hexose ring occupies a non-catalytic conformation with respect to the coenzyme; NADP+ (binding and binding site structure, overview. Function of Tyr164 is related to its bulkiness in the relay mechanism); NADPH (binding and binding site structure, overview. Function of Tyr164 is related to its bulkiness in the relay mechanism)
Function: evolution (CapE belongs to a distinctive subfamily of SDR enzymes of pathogenic bacteria characterized by a singular catalytic triad displaying a Met residue (instead of the canonical Tyr residue) and a dynamic element known as the latch. Although CapE and FlaA1 afford the same product, the configuration of their active sites is different. Also, the latch region is absent in FlaA1); metabolism (conversion of UDP-D-GlcNAc into UDP-L-FucNAc, an essential precursor of capsular polysaccharide requires three enzymes CapE, CapF, and CapG in Staphylococcus aureus. CapE yields the first intermediate of the sequential reactions catalyzed by these three enzymes); physiological function (CapE is an essential enzyme for the synthesis of capsular polysaccharide of pathogenic strains of Staphylococcus aureus)
Variants: F78W (site-directed mutagenesis of a cofactor binding residue, the mutant shows similar activity compared to the wild-type enzyme); L122F (site-directed mutagenesis of a cofactor binding residue, the mutant shows reduced activity compared to the wild-type enzyme); Y164A (site-directed mutagenesis of a cofactor binding residue, the mutant shows highly reduced activity compared to the wild-type enzyme); Y164F (site-directed mutagenesis of a cofactor binding residue, the mutant shows markedly reduced activity compared to the wild-type enzyme)
pH optimum: 8 (assay at)
Temperature optimum: 37 °C (assay at)
Crystal structure: purified enzyme in complex with by-product UDP-xylo-sugar from 10 mM Tris-HCl. pH 9.0, 30 mM NaCl, and 1 mM DTT, suitable crystals are soaked in mother liquor supplemented with 25% v/v glycerol and 0.5 mlM UDP-D-GlcNAc, X-ray diffraction structure determination and analysis at 1.88 A resolution. The structure of CapE is virtually identical to that of apo-CapE in complex with a substrate analogue

Piacente, F.; De Castro, C.; Jeudy, S.; Molinaro, A.; Salis, A.; Damonte, G.; Bernardi, C.; Abergel, C.; Tonetti, M.G. Giant virus Megavirus chilensis encodes the biosynthetic pathway for uncommon acetamido sugars (2014), J. Biol. Chem., 289, 24428-24439 .
Organisms: Megavirus chiliensis
Reaction and mechanism: UDP-N-acetyl-alpha-D-glucosamine = UDP-2-acetamido-2,6-dideoxy-beta-L-arabino-hex-4-ulose + H2O reaction mechanism
Natural substrates and products: UDP-N-acetyl-alpha-D-glucosamine -> UDP-2-acetamido-2,6-dideoxy-beta-L-arabino-hex-4-ulose + H2O
Substrates and products: purified Mg534 protein is incubated in 50 mM Tris-HCl, 150 mM NaCl, pH 7.5, 25°C, in the presence of 0.2 mM UDP-GlcNAc and 0.1 mM NADP+, GC-MS product identification and analysis; products: (not stated); UDP-N-acetyl-alpha-D-glucosamine -> UDP-2-acetamido-2,6-dideoxy-beta-L-arabino-hex-4-ulose + H2O
Cofactors: NADPH superposition of the NADPH binding domain of Mg534 with CapE highlights a large conformational change of the substrate binding domain that reflects the dynamic of the structure during the catalysis. In absence of the substrate, the domain is rotated and closes the substrate binding pocket
Function: evolution UDP-GlcNAc inverting 4,6-dehydratases can be divided into two subfamilies, based on the conservation of the canonical YXXXK motif at the active site, like FlaA1, or the presence of an altered motif, MXXXK, where the catalytic tyrosine is replaced by a methionine, represented by CapE. Mg534 is a 4,6-dehydratase 5-epimerase, its three-dimensional structure suggests that it belongs to a third subfamily of inverting dehydratases. The Mg534 protein exhibits the canonical catalytic triad containing the 140YXXXK144 motif present in other SDR enzymes; metabolism the first reaction that leads to the formation of the UDP-2-acetamido-2,6-dideoxy-beta-L-hexoses is the dehydration of UDP-D-GlcNAc catalyzed by enzyme Mg534. Mg534 is a 4,6-dehydratase 5-epimerase, an inverting dehydratase. Enzyme Mg535, next in the glycan synthesis pathway, is a bifunctional 3-epimerase 4-reductase. The sequential activity of the two enzymes leads to the formation of UDP-L-N-acetylrhamnosamine (UDP-L-RhaNAc). Pathway for the biosynthesis of UDP-2-acetamido-2,6-dideoxy-hexoses, overview; two different types of enzymes are identified. In one case, this step is a simple dehydration with formation of UDP-2-acetamido-2,6-dideoxy-alpha-D-xylo-4-hexulose, which is typical of the UDP-bacillosamine or UDP-N-acetyl-D-fucosamine and UDP-N-acetyl-D-quinovosamine pathways. In other cases, the enzymes are inverting 4,6-dehydratases, catalyzing also the epimerization of C-5, with the consequent inversion of the D-configuration to L-, and the formation of UDP-2-acetamido-2,6-dideoxy-beta-L-arabino-4-hexulose. This reaction is catalyzed by PseB/FlaA1 in the case of the pseudaminic acid (Pse) pathway, where the transfer of an amino group to the C-4 carbonyl follows this first step. Superposition of the NADPH binding domain of Mg534 with CapE highlights a large conformational change of the substrate binding domain that reflects the dynamic of the structure during the catalysis. In absence of the substrate, the domain is rotated and closes the substrate binding pocket. Upon incubation with Mg535 and a system for NADPH regeneration, the Mg534 product is converted to a compound with a retention time similar to UDP-GlcNAc; physiological function the enzyme is involved in the Pse pathway for biosynthesis of glycans of the heavily glycosylated fibrils surrounding the viral capsids. Megavirus glycans are mainly composed of virally synthesized N-acetylglucosamine (GlcNAc). They also contain N-acetylrhamnosamine (RhaNAc), a rare sugar. The enzymes involved in its synthesis are encoded by a gene cluster specific to Megavirus close relatives. GC-MS analyses of Megavirus glycoconjugates
Temperature optimum: 25 assay at
Crystal structure: purified detagged enzyme expressed from Escherichia coli strain Rosetta(DE3), hanging drop vapour diffusion method, mixing of 0.001 ml of 6.5 mg/ml protein in 10 mM Tris, pH 8.0, with 500 nl of reservoir solution containing 0.1 M malic acid, and 22-25% PEG 3350 w/v, pH 7.0, at 20°C, X-ray diffraction structure determination and analysis at 2.2 A resolution, molecular replacement using the structure of Helicobacter pylori enzyme FlaA1 (PDB entry 2GN4) as search model
Cloning: gene mg534, DNA and amino acid sequence determination and analysis, sequence comparisons, recombinant expression of GST-tagged enzyme in Escherichia coli strain BL-21 GOLD, or recombinant expression of N-terminally His6-tagged enzyme in Escherichia coli strain Rosetta(DE3)
Purification: recombinant GST-tagged enzyme from Escherichia coli strain BL-21 GOLD by glutathione affinity chromatography, proteolytic removal of the GST-tag, and ultrafiltration, recombinant His6-tagged enzyme from Escherichia coli strain Rosetta(DE3) by nickel affinity chromatography, proteolytic removal of the His-tag, another step of nickel affinity chromatography, and desalting gel filtration, thereby the recombinant protein corresponds to the native enzyme in which the initial methionine is replaced by GPGS sequence resulting from the cleavage site
Organism: Megavirus chiliensis G5CSR9 isolated from marine coastal water off of Chile
pH Optimum: 7.5 assay at

Enzyme: EC 4.2.1.115: UDP-N-acetylglucosamine 4,6-dehydratase (configuration-inverting).
Class: Lyases > Carbon-oxygen lyases > Hydro-lyases
Synonyms: 4,6-dehydratase/5-epimerase, CapE, Cj1293, FlaA1, HP0840, inverting 4,6-dehydratase, More, NAD(P)+-dependent dehydratase/epimerase, PseB, UDP-alpha-D-GlcNAc modifying dehydratase, UDP-GlcNAc 5-inverting 4,6-dehydratase, UDP-GlcNAc C6 dehydratase, UDP-GlcNAc C6 dehydratase/C4 reductase, UDP-N-acetylglucosamine 5-inverting 4,6-dehydratase, WbpM
MetaCyc pathways: CMP-diacetamido-8-epilegionaminic acid biosynthesis; CMP-pseudaminate biosynthesis; UDP-N-acetyl-beta-L-fucosamine biosynthesis; UDP-N-acetyl-beta-L-quinovosamine biosynthesis; superpathway of UDP-N-acetylglucosamine-derived O-antigen building blocks biosynthesis
Morrison 2008, Names used: More the enzyme is a member of the short chain dehydrogenase/reductase, SDR, family; PseB; UDP-GlcNAc 5-inverting 4,6-dehydratase; UDP-N-acetylglucosamine 5-inverting 4,6-dehydratase
McNally 2008, Names used: 4,6-dehydratase/5-epimerase; PseB
Schoenhofen 2006a, Protein: gene pseB
Schoenhofen 2006a, Names used: NAD(P)+-dependent dehydratase/epimerase; PseB
Rosey 1995, Protein: gene flaA1 [Brachyspira hyodysenteriae, Brachyspira hyodysenteriae B204]
Rosey 1995, Names used: FlaA1 [Brachyspira hyodysenteriae]
Merkx-Jacques 2004, Protein: flaA1 (Q6VYQ5), flaA1 (Q6VYQ6) (flaA1 (Q6VYQ5): gene flaA1) [Helicobacter pylori]; flaA1 (Q6VYQ6) [Helicobacter pylori NCTC 11637]; flaA1 (Q6VYQ5) (gene flaA1) [Helicobacter pylori SS1]
Merkx-Jacques 2004, Names used: FlaA1 [Helicobacter pylori]
Creuzenet 2000, Protein: strains 26695 and J99
Creuzenet 2000, Names used: FlaA1
Creuzenet 2002, Names used: FlaA1; UDP-GlcNAc C6 dehydratase; UDP-GlcNAc C6 dehydratase/C4 reductase
Ishiyama 2006, Names used: FlaA1; inverting 4,6-dehydratase; the enzyme belongs to the SDR superfamily
Schoenhofen 2006b, Names used: Cj1293 [Campylobacter jejuni]; FlaA1 [Helicobacter pylori]; HP0840 [Helicobacter pylori]; PseB [Campylobacter jejuni]; UDP-alpha-D-GlcNAc modifying dehydratase [Helicobacter pylori, Campylobacter jejuni]
Creuzenet 2001, Protein: wbpM (P72145) (gene wbpM)
Creuzenet 2001, Names used: UDP-GlcNAc C6 dehydratase; WbpM
Miyafusa 2013, Protein: A0A0H3JPH0
Miyafusa 2013, Names used: CapE
Piacente 2014, Names used: Mg534